# LexA regulon

Organism: Haemophilus influenzae Rd KW20
Source: RegPrecise 3
Regulator type: Transcription factor
Regulation mode: repressor
Size: 11 genes in 9 operons
Method: comparative genomics reconstruction; positions are relative to the first gene's start codon

Regulated operons:
Operon impA
  Sites: CCCTGTATGAAATATCAGTA at -88 (score 4.9); AACTGTACAAAAAAACAAGG at -62 (score 4.9)
  impA (HI1546): SOS-response transcriptional repressors (RecA-mediated autopeptidases)
Operon ruvA-ruvB
  Site: AACTGGATGTTCGTCCAGTT at -64 (score 4.7)
  ruvA (HI0313): Holliday junction DNA helicase RuvA
  ruvB (HI0312): Holliday junction DNA helicase RuvB
Operon recN
  Site: TACTGTAAATTAAGTCAGTT at -55 (score 5.1)
  recN (HI0070): DNA repair protein RecN
Operon ssb
  Site: ATCTGTGCAAATATCCAGTT at -93 (score 5.1)
  ssb (HI0250): Single-stranded DNA-binding protein
Operon uvrD
  Site: AACTGTAAATTTAAACAGAT at -32 (score 5.5)
  uvrD (HI1188): ATP-dependent DNA helicase II
Operon mfd
  Site: AACTGTTTTTTTAAACAGTT at -96 (score 5.6)
  mfd (HI1258): Transcription-repair coupling factor (superfamily II helicase)
Operon recA-recX
  Site: ACCTGTACATCAATACAGAT at -60 (score 5.1)
  recA (HI0600): Recombinase A
  recX (HI0599): Regulatory protein RecX
Operon lexA
  Sites: ATCTGTATACAATACCAGTT at -46 (score 5.2); ATCTGTGTTTAAAAACAGGA at -26 (score 5)
  lexA (HI0749): SOS-response repressor and protease LexA (EC 3.4.21.88)
Operon uvrA
  Site: AACTGGATATTTGCACAGAT at -80 (score 5.2)
  uvrA (HI0249): Excinuclease ABC subunit A

Biological process: SOS response
Effector: DNA damage
Regulator family: LexA
Regulator locus tag: HI0749
Regulog: LexA - Pasteurellales
